# Vaniprevir (JAN/USAN/INN)
KEGG drug D09987
Also called: Vanihep (TN)

[Properties]
  Formula: C38H55N5O9S
  Exact mass: 757.3720
  Mol weight: 757.94

[Efficacy]
  Antiviral, Protease inhibitor

[Targets]
  HCV NS3/4A protease

[Pathways of the targets]
  Viral genome structure (ko03230)
  Viral replication (ko03240)
  Hepatitis C (ko05160)

[Metabolism]
  Enzyme: CYP3A
  Transporter: SLCO1B1, SLCO1B3

[Class]
  Antiviral
  DG03198  Anti-HCV agent
  DG02001  HCV NS3/4A protease inhibitor
  Metabolizing enzyme substrate
  DG01633  CYP3A/CYP3A4 substrate
  Transporter substrate
  DG02856  SLCO1B1 substrate
  DG02932  SLCO1B3 substrate

[Classification]
  Drug groups > Antiviral > DG03198  Anti-HCV agent > DG02001  HCV NS3/4A protease inhibitor
  Drug groups > Metabolizing enzyme substrate > DG01633  CYP3A/CYP3A4 substrate
  Drug groups > Transporter substrate > DG02856  SLCO1B1 substrate
  Drug groups > Transporter substrate > DG02932  SLCO1B3 substrate
  Antimicrobials > Antivirals > Polyprotein cleavage inhibitor > HCV NS3/4A inhibitor
  Antimicrobials abbreviations > Antivirals > Polyprotein cleavage inhibitor > HCV NS3/4A inhibitor
  New drug approvals in Japan [br08318.html] > Drugs with new active ingredients
  Drug metabolizing enzymes and transporters [br08309.html] > Drug metabolizing enzymes
  Drug metabolizing enzymes and transporters [br08309.html] > Drug transporters

[Comment]
  Treatment of hepatitis C virus

[Cross-references]
  CAS: 923590-37-8
  PubChem: 135626708
  LigandBox: D09987
